RAB6D (Homo sapiens): relations recorded in Comparative Toxicogenomics Database

RAB6D is affected by FR900359 [PMID 37730182]; aflatoxin B1 [PMID 27153756]; benzo[a]pyrene [PMID 27901495]; bisphenol A [PMID 33376534]; doxorubicin [PMID 29803840]; iron dichloride [PMID 35984750].